Translation in Escherichia coli ED1a
Subsystem of iECED1_1282, a genome-scale metabolic model of Escherichia coli ED1a. It holds 1 reaction and 1 gene.

1. Pseudouridylate synthase
   2 H+ + Alpha-D-Ribose 5-phosphate + Uracil → H2O + Pseudouridine 5 phosphate C9H11N2O9P  (cytosol)
   Genes: rluD